Scheme illustrating the diverse autophagic pathways in cancer cells
The Dual Role of Autophagy in Cancer Development and a Therapeutic Strategy for Cancer by Targeting Autophagy. Chul Won Yun, et al. Int J Mol Sci. 2021 Jan;22(1):179. PMC7795059, Figure 1

Scheme illustrating the diverse autophagic pathways in cancer cells. Macroautophagy is common autophagic pathway, mitophagy is a specific autophagy, which is working in mitochondria, and chaperone-mediated autophagy is a selective autopahgy with unique mechanism. Black arrows is showed the autophagic pathway. Red arrows is showed the autophagic signal pathway.

Possible Homo sapiens genes, matched automatically to the figure's text: ULK1, ULK2, ATG13, ATG101, ATG3, ATG7, ATG10, ATG12
